MNXR155481: Diacylglycerol acylhydrolase (22:6(4Z,7Z,10Z,13Z,16Z,19Z)/18:3(6Z,9Z,12Z))

Reaction: 1,2-Diacyl-sn-glycerol(22:6(4Z,7Z,10Z,13Z,16Z,19Z)/18:3(6Z,9Z,12Z)) + H2O = 1-acylglycerol (22:6(4Z,7Z,10Z,13Z,16Z,19Z)) + (6Z,9Z,12Z)-octadecatrienoate
Not balanced or not checked.
Compounds:
- 1,2-Diacyl-sn-glycerol(22:6(4Z,7Z,10Z,13Z,16Z,19Z)/18:3(6Z,9Z,12Z)) (MNXM1091583; biggM:12dgr226n3183n6)
- H2O (WATER; mnx:WATER), H2O, charge 0, SMILES [H]O[H]
- 1-acylglycerol (22:6(4Z,7Z,10Z,13Z,16Z,19Z)) (MNXM1093337; biggM:mag226n3)
- (6Z,9Z,12Z)-octadecatrienoate (MNXM3995; chebi:32391), C18H29O2, charge -1, SMILES CCCCC/C=C\C/C=C\C/C=C\CCCCC(=O)[O-]

The same reaction in each source database:
- BiGG DAGAH_DHA_GLNA_c (Diacylglycerol acylhydrolase (22:6(4Z,7Z,10Z,13Z,16Z,19Z)/18:3(6Z,9Z,12Z))): H+ + Gamma-linolenic acid + 1-acylglycerol (22:6(4Z,7Z,10Z,13Z,16Z,19Z)) = H2O H2O + 1,2-Diacyl-sn-glycerol(22:6(4Z,7Z,10Z,13Z,16Z,19Z)/18:3(6Z,9Z,12Z))
